Organism: Ricinus communis (Castor bean)

Member: Ent-kaurene synthase-like 1, gene KS1, UniProt B9T625, EC 4.2.3.19
  ent-copalyl diphosphate => ent-kaur-16-ene + diphosphate [RHEA:22220] PMID:24810014
  Cofactors: Mg(2+)
  Function: Diterpene cyclase involved in the biosynthesis of labdane-related diterpenoids (LRDs) natural products (PubMed:24810014). Catalyzes the cyclization of ent-CDP into ent-kaurene (PubMed:24810014).
  Evidence for the pathway: experimental (PMID:24810014)
Member: Ent-trachylobane synthase KSL2, chloroplastic, gene KSL2, UniProt B9SIM2, EC 4.2.3.-, 4.2.3.19
  ent-copalyl diphosphate => ent-trachylobane + diphosphate [RHEA:81219] PMID:24810014
  ent-copalyl diphosphate => ent-kaur-16-ene + diphosphate [RHEA:22220] PMID:24810014
  Cofactors: Mg(2+)
  Location: Plastid, chloroplast
  Evidence for the pathway: experimental (PMID:24810014)
Member: Ent-sandaracopimaradiene synthase KSL3, chloroplastic, gene KSL3, UniProt B9SIL7, EC 4.2.3.29, 4.2.3.-
  ent-copalyl diphosphate => ent-sandaracopimara-8(14),15-diene + diphosphate [RHEA:25536] PMID:24810014
  ent-copalyl diphosphate => ent-(12E)-labda-8(17),12,14-triene + diphosphate [RHEA:81223] PMID:24810014
  Cofactors: Mg(2+)
  Location: Plastid, chloroplast
  Function: Diterpene cyclase involved in the biosynthesis of labdane-related diterpenoids (LRDs) natural products (PubMed:24810014). Catalyzes the cyclization of ent-CDP into ent-sandaracopimaradiene as a major, and ent-pimaradiene and ent-labdatriene as minor products (PubMed:24810014).
  Evidence for the pathway: experimental (PMID:24810014)
Member: Ent-beyerene synthase KSL4, chloroplastic, gene KSL4, UniProt B9SIM3, EC 4.2.3.229, 4.2.3.185, 4.2.3.19
  ent-copalyl diphosphate => ent-beyerene + diphosphate [RHEA:79011] PMID:24810014
  ent-copalyl diphosphate => ent-atiserene + diphosphate [RHEA:54496] PMID:24810014
  ent-copalyl diphosphate => ent-kaur-16-ene + diphosphate [RHEA:22220] PMID:24810014
  Cofactors: Mg(2+)
  Location: Plastid, chloroplast
  Evidence for the pathway: experimental (PMID:24810014)

Pathway: terpenoid biosynthesis (secondary metabolite biosynthesis) in Ricinus communis (Castor bean).
